Methysergide
Macaca fuscata, Comparative Toxicogenomics Database, MeSH D008784

Effects on cell and tissue processes:
- Methysergide inhibits the reaction [Pindolol results in increased vasoconstriction], in Coronary Vessels (PMID 2842532)
